Phosphatidylethanolamine biosynthesis in Legionella pneumophila (strain Corby)

Class: Phospholipid metabolism

Sub-pathway: phosphatidylethanolamine from CDP-diacylglycerol
Step 2 of 2: Phosphatidylserine decarboxylase proenzyme, gene psd (LPC_3289), UniProt A5IIH5, EC 4.1.1.65
  a 1,2-diacyl-sn-glycero-3-phospho-L-serine + H(+) = a 1,2-diacyl-sn-glycero-3-phosphoethanolamine + CO2 [RHEA:20828]
  Cofactors: pyruvate
  Location: Cell membrane; Peripheral membrane protein
  Evidence for the pathway: by sequence model
